HHT1 (SGD:S000000214)
Organism: Saccharomyces cerevisiae S288C
Type: Gene Ontology causal activity model

Annotated activities:
- HHT1 has DNA binding [author statement supported by traceable reference: PMID 2275823]
- HHT1 acts in global genome nucleotide-excision repair [mutant phenotype: PMID 21460225]
- HHT1 acts in rRNA transcription [mutant phenotype: PMID 16002464]
- HHT1 acts in sexual sporulation resulting in formation of a cellular spore [mutant phenotype: PMID 20713519]
- HHT1 acts in chromatin organization [author statement supported by traceable reference: PMID 2275823]
Other statements:
- HHT1 (located in nucleus) [high throughput direct assay: PMID 11914276]
- HHT1 (part of CENP-A containing nucleosome) [direct assay: PMID 22693454]
- HHT1 (part of nucleosome) [author statement supported by traceable reference: PMID 2275823]